Fentin acetate
KEGG compound C18728

Properties
  Formula: C20H18O2Sn
  Exact mass: 410.0329
  Mol weight: 409.06

Classification
  Pesticides > Pesticides > Fungicides > Organotin fungicides

Cross-references
  CAS: 900-95-8
  PubChem: 124489402
  ChEBI: 81918
